Type: protein
Organism: Homo sapiens

Curated causal relations that act on it:
- Ub:E1 (UBA1 substrate) (complex: UBA1, Ubiquitin) up-regulates the activity of [this protein] by ubiquitination.
  Evidence (PMID 34199813; Homo sapiens): The ubiquitination process is mediated sequentially by three classes of enzymes consisting of a Ub-activating enzyme E1, a Ub-conjugating enzyme E2, and a Ub ligase E3. Ub is first activated by E1 in an adenosine 5′-triphosphate (ATP)-dependent manner t
- Ub:E1 (UBA6 substrate) (complex: UBA6, Ubiquitin) up-regulates the activity of [this protein] by ubiquitination.
  Evidence (PMID 34199813; Homo sapiens): The ubiquitination process is mediated sequentially by three classes of enzymes consisting of a Ub-activating enzyme E1, a Ub-conjugating enzyme E2, and a Ub ligase E3. Ub is first activated by E1 in an adenosine 5′-triphosphate (ATP)-dependent manner t
- hsa-miR-30a-3p (microRNA) destabilizes [this protein] by post transcriptional regulation.
  Evidence (PMID 39621672; Homo sapiens, MCF-7 cell): MiR-379-5p affects breast cancer cell behavior by targeting [this protein] ubiquitin conjugating enzyme
- hsa-mir-379-5p (microRNA) destabilizes [this protein] by post transcriptional regulation.
  Evidence (PMID 39621672; Homo sapiens, MDA-MB-231 cell): The luciferase assay showed that the miR-379-5p mimic suppressed luciferase activity for the WT binding sequence reporter, but not for the scrambled reporter, showing that the effect of miR-379-5p on [this protein] expression is likely to be direct.

Regulated entity: UBE2E3
Identifier: Q969T4
Protein name: Ubiquitin-conjugating enzyme E2 E3